SNARE complex (SNAP23, STX2)
Homo sapiens, CORUM

SNARE (N-ethylmaleimide-sensitive factor attachment protein receptor) complexes are responsible for membrane fusion in the secretory pathway.

Functions: vesicle fusion; synaptic vesicle exocytosis; SNARE complex; synaptic vesicle transport; membrane fusion
Cell line: human platelets
Purification: coimmunoprecipitation; far western blotting
Reference: PMID 10648404

Subunits (2):
- SNAP23 (synaptosome associated protein 23): Synaptosomal-associated protein 23
- STX2 (syntaxin 2): Syntaxin-2
